Complex: GNAI1-Gnb1-Gng2 complex
Organism: Mammalia
Source: CORUM 5.0

Subunits:
GNAI1
GNG2
Gnb1